Non enzymatic in Kluyveromyces lactis NRRL Y-1140
Subsystem of OptFlux repository model iOD907, a genome-scale metabolic model of Kluyveromyces lactis NRRL Y-1140. It holds 1 reaction.

1. R03445 C3 (4-(2-Aminophenyl)-2,4-dioxobutanoate<=>4-Hydroxy-2-quinolinecarboxylicacid+H2O)
   C01252 4-(2-Aminophenyl)-2,4-dioxobutanoate <=> C01717_4-Hydroxy-2-quinolinecarboxylic acid_C10H7NO3 + C00001 H2O  (cytoplasmic)